ATG2B (ATG2 autophagy related 2 homolog B (S. cerevisiae))
Signalling relations curated in SPIKE. Organism: Homo sapiens.

- Interacts with: ATG2A (IP) [PMID 20562859]; WDR45 (IP) [PMID 20562859]